Pathway figure: Model for redox-regulated platelet CD36 prothrombotic signaling
Paper: Platelet CD36 promotes thrombosis by activating redox sensor ERK5 in hyperlipidemic conditions. Moua Yang, et al. Blood. 2017 May 25;129(21):2917-2927. PMC5445574, F6

Caption: Model for redox-regulated platelet CD36 prothrombotic signaling. Recognition of oxLDL by platelet CD36 induces a signaling pathway that involves the activation of Src family kinases, NOX, and accumulation of O2•− and H2O2. Generation of these ROS lead to the activation of redox sensitive MAPK ERK5 through a mechanism that is not yet clear. ERK5 activation promotes platelet integrin activation, aggregation, and thrombus formation in conditions of hyperlipidemia and oxidant stress.
